iJN1463: Purine Metabolism
Organism: Pseudomonas putida KT2440
77 reactions and 55 genes.

1. AMP nucleosidase (AMPN), EC 3.2.2.4
   AMP + H2O → Adenine + Alpha-D-Ribose 5-phosphate  (cytosol)
   Genes: amn [PP_4779]

2. Adenine deaminase (ADD), EC 3.5.4.2
   Adenine + H2O + H+ → Hypoxanthine + Ammonium  (cytosol)
   Genes: PP_0591

3. Hypoxanthine dehydrogenase (HXAND), EC 1.17.1.4
   H2O + Hypoxanthine + NAD+ → H+ + NADH + Xanthine  (cytosol)
   Genes: xdhA [PP_4278] and xdhB [PP_4279]

4. Xanthine dehydrogenase (XAND), EC 1.17.1.4
   H2O + NAD+ + Xanthine → H+ + NADH + Urate  (cytosol)
   Genes: xdhA [PP_4278] and xdhB [PP_4279]

5. Xanthine phosphoribosyltransferase (XPPT), EC 2.4.2.8, 2.4.2.22
   5-Phospho-alpha-D-ribose 1-diphosphate + Xanthine → Diphosphate + Xanthosine 5'-phosphate  (cytosol)
   Genes: PP_0747 or PP_5256

6. GMP synthase (GMPS2), EC 6.3.5.2
   ATP + L-Glutamine + H2O + Xanthosine 5'-phosphate → AMP + L-Glutamate + GMP + 2 H+ + Diphosphate  (cytosol)
   Genes: guaA [PP_1032]

7. Guanylate kinase (GMP:ATP) (GK1), EC 2.7.4.8
   ATP + GMP ⇌ ADP + GDP  (cytosol)
   Genes: gmk [PP_5296]

8. 5'-nucleotidase (GMP) (NTD9), EC 3.1.3.5
   GMP + H2O → Guanosine + Phosphate  (cytosol)
   Genes: surE [PP_1620]

9. Ribosylpyrimidine nucleosidase (GNNUC), EC 3.2.2.8, 3.2.2.1
   Guanosine + H2O → Guanine + D-Ribose  (cytosol)
   Genes: Nuh [PP_2460]

10. Guanine deaminase (GUAD), EC 3.5.4.3
   Guanine + H2O + H+ → Ammonium + Xanthine  (cytosol)
   Genes: guaD [PP_4281]

11. Guanine phosphoribosyltransferase (GUAPRT), EC 2.4.2.8, 2.4.2.7, 2.4.2.22
   Guanine + 5-Phospho-alpha-D-ribose 1-diphosphate → GMP + Diphosphate  (cytosol)
   Genes: PP_0747

12. 5'-nucleotidase (XMP) (NTD10), EC 3.1.3.5
   H2O + Xanthosine 5'-phosphate → Phosphate + Xanthosine  (cytosol)
   Genes: surE [PP_1620]

13. Xanthosine hydrolase (XTSNH), EC 3.2.2.1
   H2O + Xanthosine → D-Ribose + Xanthine  (cytosol)
   Genes: Nuh [PP_2460]

14. Hypoxanthine phosphoribosyltransferase (Hypoxanthine) (HXPRT), EC 2.4.2.8
   Hypoxanthine + 5-Phospho-alpha-D-ribose 1-diphosphate → IMP + Diphosphate  (cytosol)
   Genes: PP_0747

15. IMP cyclohydrolase (IMPC), EC 2.1.2.3, 3.5.4.10
   H2O + IMP ⇌ 5-Formamido-1-(5-phospho-D-ribosyl)imidazole-4-carboxamide  (cytosol)
   Genes: purH [PP_4822]

16. Phosphoribosylaminoimidazolecarboxamide formyltransferase (AICART), EC 2.1.2.3
   10-Formyltetrahydrofolate + 5-Amino-1-(5-Phospho-D-ribosyl)imidazole-4-carboxamide ⇌ 5-Formamido-1-(5-phospho-D-ribosyl)imidazole-4-carboxamide + 5,6,7,8-Tetrahydrofolate  (cytosol)
   Genes: purH [PP_4822]

17. Phosphoribosylglycinamide formyltransferase (GARFT), EC 2.1.2.2
   10-Formyltetrahydrofolate + N1-(5-Phospho-D-ribosyl)glycinamide ⇌ N2-Formyl-N1-(5-phospho-D-ribosyl)glycinamide + H+ + 5,6,7,8-Tetrahydrofolate  (cytosol)
   Genes: purN [PP_1664]

18. Phosphoribosylformylglycinamidine synthase (PRFGS), EC 6.3.5.3
   ATP + N2-Formyl-N1-(5-phospho-D-ribosyl)glycinamide + L-Glutamine + H2O → ADP + 2-(Formamido)-N1-(5-phospho-D-ribosyl)acetamidine + L-Glutamate + H+ + Phosphate  (cytosol)
   Genes: purL [PP_1037]

19. Phosphoribosylaminoimidazole synthase (PRAIS), EC 6.3.3.1
   ATP + 2-(Formamido)-N1-(5-phospho-D-ribosyl)acetamidine → ADP + 5-amino-1-(5-phospho-D-ribosyl)imidazole + 2 H+ + Phosphate  (cytosol)
   Genes: purM [PP_1665]

20. Phosphoribosylaminoimidazole carboxylase (AIRC2), EC 6.3.4.18
   5-amino-1-(5-phospho-D-ribosyl)imidazole + ATP + Bicarbonate → 5-phosphoribosyl-5-carboxyaminoimidazole + ADP + H+ + Phosphate  (cytosol)
   Genes: purK [PP_5335]

21. Phosphoribosylaminoimidazole carboxylase (mutase rxn) (AIRC3), EC 5.4.99.18
   5-amino-1-(5-phospho-D-ribosyl)imidazole-4-carboxylate ⇌ 5-phosphoribosyl-5-carboxyaminoimidazole  (cytosol)
   Genes: purE [PP_5336]

22. IMP dehydrogenase (IMPD), EC 1.1.1.205
   H2O + IMP + NAD+ → H+ + NADH + Xanthosine 5'-phosphate  (cytosol)
   Genes: guaB [PP_1031]

23. 5'-nucleotidase (IMP) (NTD11), EC 3.1.3.5, 3.1.3.99
   H2O + IMP → Inosine + Phosphate  (cytosol)
   Genes: surE [PP_1620]

24. Inosine hydrolase (INSH), EC 3.2.2.8, 3.2.2.2, 3.2.2.1
   H2O + Inosine → Hypoxanthine + D-Ribose  (cytosol)
   Genes: Nuh [PP_2460]

25. Adenylosuccinate synthase (ADSS), EC 6.3.4.4
   L-Aspartate + GTP + IMP → N6-(1,2-Dicarboxyethyl)-AMP + GDP + 2 H+ + Phosphate  (cytosol)
   Genes: purA [PP_4889]

26. Adenylsuccinate lyase (ADSL1r), EC 4.3.2.2
   N6-(1,2-Dicarboxyethyl)-AMP ⇌ AMP + Fumarate  (cytosol)
   Genes: purB [PP_4016]

27. Adenylosuccinate lyase (ADSL2r), EC 4.3.2.2
   (S)-2-[5-Amino-1-(5-phospho-D-ribosyl)imidazole-4-carboxamido]succinate ⇌ 5-Amino-1-(5-Phospho-D-ribosyl)imidazole-4-carboxamide + Fumarate  (cytosol)
   Genes: purB [PP_4016]

28. Adenine phosphoribosyltransferase (ADPT), EC 2.4.2.8, 2.4.2.7
   Adenine + 5-Phospho-alpha-D-ribose 1-diphosphate → AMP + Diphosphate  (cytosol)
   Genes: apt [PP_4266]

29. Ap4A synthetase (AP4AS), EC 2.7.7
   2 ATP + H+ → P1,P4-Bis(5'-adenosyl) tetraphosphate + Diphosphate  (cytosol)
   Genes: lysS [PP_1496] or paaK [PP_3279]

30. Ap4A hydrolase (AP4AH), EC 3.6.1.41
   P1,P4-Bis(5'-adenosyl) tetraphosphate + H2O → 2 ADP + 2 H+  (cytosol)
   Genes: apaH [PP_0399]

31. GDP diphosphokinase (GDPDPK), EC 2.7.6.5
   ATP + GDP → AMP + H+ + Guanosine 3',5'-bis(diphosphate)  (cytosol)
   Genes: relA [PP_1656] or spoT [PP_5302]

32. Guanosine-3',5'-bis(diphosphate) 3'-diphosphatase (PPGPPDP), EC 3.1.7.2
   H2O + Guanosine 3',5'-bis(diphosphate) → GDP + Diphosphate  (cytosol)
   Genes: spoT [PP_5302]

33. Glutamine phosphoribosyldiphosphate amidotransferase (GLUPRT), EC 2.4.2.14
   L-Glutamine + H2O + 5-Phospho-alpha-D-ribose 1-diphosphate → L-Glutamate + Diphosphate + 5-Phospho-beta-D-ribosylamine  (cytosol)
   Genes: purF [PP_2000]

34. Phosphoribosylamine---glycine ligase (PPRGL), EC 6.3.4.13
   ATP + Glycine + 5-Phospho-beta-D-ribosylamine → ADP + N1-(5-Phospho-D-ribosyl)glycinamide + 2 H+ + Phosphate  (cytosol)
   Genes: purD [PP_4823]

35. GAR transformylase-T (GART), EC 2.1.2.-
   ATP + Formate + N1-(5-Phospho-D-ribosyl)glycinamide → ADP + N2-Formyl-N1-(5-phospho-D-ribosyl)glycinamide + H+ + Phosphate  (cytosol)
   Genes: purT [PP_1457]

36. GTP diphosphokinase (GTPDPK), EC 2.7.6.5
   ATP + GTP → AMP + Guanosine 3'-diphosphate 5'-triphosphate + H+  (cytosol)
   Genes: relA [PP_1656]

37. Guanosine-5'-triphosphate,3'-diphosphate diphosphatase (GTPDPDP), EC 3.6.1.40, 3.6.1.11
   Guanosine 3'-diphosphate 5'-triphosphate + H2O → H+ + Phosphate + Guanosine 3',5'-bis(diphosphate)  (cytosol)
   Genes: ppx [PP_5216]

38. GTP amine hydrolysis (spontaneous) (GTPHs)
   GTP + H2O + H+ → Ammonium + XTP  (cytosol)
   Genes: PP_s0001

39. Guanylate cyclase (GUACYC), EC 4.6.1.2, 4.6.1.1
   GTP → 3',5'-Cyclic GMP + Diphosphate  (cytosol)
   Genes: PP_4405 or PP_0165 or PP_3581 or PP_1494 or PP_0129 or TpbB [PP_4670]

40. 3',5'-cyclic-nucleotide phosphodiesterase (PDE4), EC 3.1.4.35, 3.1.4.17
   3',5'-Cyclic GMP + H2O → GMP + H+  (cytosol)
   Genes: yegE [PP_1761] or PP_1144 or PP_3435 or PP_0914

41. NAD nucleosidase (NADN), EC 3.5.1.-, 3.2.2.5, 3.2.2.6
   H2O + NAD+ → ADPribose + H+ + Nicotinamide  (cytosol)

42. ADPribose diphosphatase (ADPRDP), EC 3.6.1.13
   ADPribose + H2O → AMP + 2 H+ + Alpha-D-Ribose 5-phosphate  (cytosol)
   Genes: nudF [PP_4919] or nudE [PP_0260]

43. Nucleoside-diphosphate kinase (ATP:GDP) (NDPK1), EC 2.7.4.6
   ATP + GDP ⇌ ADP + GTP  (cytosol)
   Genes: ndk [PP_0849] or adk [PP_1506]

44. NMN nucleosidase (NMNN), EC 3.2.2.14
   H2O + NMN → H+ + Nicotinamide + Alpha-D-Ribose 5-phosphate  (cytosol)
   Genes: Nuh [PP_2460]

45. 5'-nucleotidase (XMP) (NTD10pp), EC 3.1.3.5
   H2O + Xanthosine 5'-phosphate → Phosphate + Xanthosine  (periplasm)
   Genes: ushA [PP_1414]

46. 5'-nucleotidase (IMP) (NTD11pp), EC 3.1.3.5, 3.1.3.99
   H2O + IMP → Inosine + Phosphate  (periplasm)
   Genes: ushA [PP_1414] and ushA [PP_1414]

47. 5'-nucleotidase (dAMP) (NTD6pp), EC 3.1.3.5, 3.1.3.89
   DAMP + H2O → Deoxyadenosine + Phosphate  (periplasm)
   Genes: ushA [PP_1414]

48. 5'-nucleotidase (AMP) (NTD7), EC 3.1.3.5
   AMP + H2O → Adenosine + Phosphate  (cytosol)
   Genes: surE [PP_1620]

49. Adenosine deaminase (ADA), EC 3.5.4.4
   Adenosine + H2O + H+ → Inosine + Ammonium  (cytosol)
   Genes: PP_0591

50. Adenosine kinase (ADNK1), EC 2.7.1.74, 2.7.1.20
   Adenosine + ATP → ADP + AMP + H+  (cytosol)
   Genes: adk [PP_1506]

51. Adenosine hydrolase (ADNUC), EC 3.2.2.8, 3.2.2.7, 3.2.2.1
   Adenosine + H2O → Adenine + D-Ribose  (cytosol)
   Genes: Nuh [PP_2460]

52. 5'-nucleotidase (AMP) (NTD7pp), EC 3.1.3.5
   AMP + H2O → Adenosine + Phosphate  (periplasm)
   Genes: ushA [PP_1414]

53. 5'-nucleotidase (dGMP) (NTD8pp), EC 3.1.3.5, 3.1.3.89
   DGMP + H2O → Deoxyguanosine + Phosphate  (periplasm)
   Genes: ushA [PP_1414]

54. 5'-nucleotidase (GMP) (NTD9pp), EC 3.1.3.5
   GMP + H2O → Guanosine + Phosphate  (periplasm)
   Genes: ushA [PP_1414]

55. Nucleoside triphosphate pyrophosphorylase (gtp) (NTPP2), EC 3.6.1.8, 3.6.1.-, 3.6.1.9
   GTP + H2O → GMP + H+ + Diphosphate  (cytosol)
   Genes: mazG [PP_1657]

56. Nucleoside triphosphate tripolyhydrolase (NTPTP2)
   GTP + H2O → Guanosine + Inorganic triphosphate  (cytosol)
   Genes: dgt [PP_2102]

57. Phosphoribosylaminoimidazolesuccinocarboxamide synthase (PRASCSi_copy1), EC 6.3.2.6
   5-amino-1-(5-phospho-D-ribosyl)imidazole-4-carboxylate + L-Aspartate + ATP → (S)-2-[5-Amino-1-(5-phospho-D-ribosyl)imidazole-4-carboxamido]succinate + ADP + H+ + Phosphate  (cytosol)
   Genes: purC [PP_1240]

58. Ribonucleoside-diphosphate reductase (ADP) (RNDR1), EC 1.17.4.1
   ADP + Reduced thioredoxin → DADP + H2O + Oxidized thioredoxin  (cytosol)
   Genes: ((nrdB [PP_1177] and nrdA [PP_1179]) and trxA [PP_5215]) or ((nrdB [PP_1177] and nrdA [PP_1179]) and trx [PP_0510]) or ((nrdB [PP_1177] and nrdA [PP_1179]) and trxC [PP_5069])

59. Nucleoside-diphosphate kinase (ATP:dADP) (NDPK8), EC 2.7.4.6
   ATP + DADP ⇌ ADP + DATP  (cytosol)
   Genes: ndk [PP_0849] or adk [PP_1506]

60. Nucleoside triphosphate pyrophosphorylase (datp) (NTPP5), EC 3.6.1.19, 3.6.1.9
   DATP + H2O → DAMP + H+ + Diphosphate  (cytosol)
   Genes: mazG [PP_1657]

61. 5'-nucleotidase (dAMP) (NTD6), EC 3.1.3.5, 3.1.3.89
   DAMP + H2O → Deoxyadenosine + Phosphate  (cytosol)
   Genes: surE [PP_1620]

62. Deoxyadenosine deaminase (DADA), EC 3.5.4.4
   Deoxyadenosine + H2O + H+ → Deoxyinosine + Ammonium  (cytosol)
   Genes: PP_0591

63. Deoxyadenylate kinase (DADK), EC 2.7.4.11, 2.7.4.13, 2.7.4.3
   ATP + DAMP ⇌ ADP + DADP  (cytosol)
   Genes: adk [PP_1506]

64. Ribonucleoside-diphosphate reductase (GDP) (RNDR2), EC 1.17.4.1
   GDP + Reduced thioredoxin → DGDP + H2O + Oxidized thioredoxin  (cytosol)
   Genes: ((nrdB [PP_1177] and nrdA [PP_1179]) and trxA [PP_5215]) or ((nrdB [PP_1177] and nrdA [PP_1179]) and trx [PP_0510]) or ((nrdB [PP_1177] and nrdA [PP_1179]) and trxC [PP_5069])

65. Nucleoside-diphosphate kinase (ATP:dGDP) (NDPK5), EC 2.7.4.6
   ATP + DGDP ⇌ ADP + DGTP  (cytosol)
   Genes: ndk [PP_0849] or adk [PP_1506]

66. Nucleoside triphosphate pyrophosphorylase (dgtp) (NTPP1), EC 3.6.1.-, 3.6.1.19, 3.6.1.9
   DGTP + H2O → DGMP + H+ + Diphosphate  (cytosol)
   Genes: mazG [PP_1657]

67. 5'-nucleotidase (dGMP) (NTD8), EC 3.1.3.5, 3.1.3.89
   DGMP + H2O → Deoxyguanosine + Phosphate  (cytosol)
   Genes: surE [PP_1620]

68. Deoxyguanylate kinase (dGMP:ATP) (DGK1), EC 2.7.4.13, 2.7.4.12, 2.7.4.8
   ATP + DGMP ⇌ ADP + DGDP  (cytosol)
   Genes: gmk [PP_5296]

69. Nucleoside triphosphate tripolyhydrolase (NTPTP1), EC 3.1.5.1
   DGTP + H2O → Deoxyguanosine + Inorganic triphosphate  (cytosol)
   Genes: dgt [PP_2102]

70. Phosphoribosylaminoimidazolesuccinocarboxamide synthase (PRASCSi_copy2), EC 6.3.2.6
   5-amino-1-(5-phospho-D-ribosyl)imidazole-4-carboxylate + L-Aspartate + ATP → (S)-2-[5-Amino-1-(5-phospho-D-ribosyl)imidazole-4-carboxamido]succinate + ADP + H+ + Phosphate  (cytosol)
   Genes: purC [PP_1240]

71. 5'-deoxyadenosine nuclosidase (5DOAN)
   5'-Deoxyadenosine + H2O → 5'-deoxyribose + Adenine  (cytosol)

72. Adenylate kinase (ADK1), EC 2.7.4.3
   AMP + ATP ⇌ 2 ADP  (cytosol)
   Genes: adk [PP_1506]

73. Adentylate kinase (GTP) (ADK3), EC 2.7.4.10, 2.7.4.4
   AMP + GTP ⇌ ADP + GDP  (cytosol)
   Genes: adk [PP_1506]

74. Adenylate cyclase (ADNCYC), EC 4.6.1.1
   ATP → CAMP + Diphosphate  (cytosol)
   Genes: cyaA [PP_5222]

75. 3',5'-cyclic-nucleotide phosphodiesterase (PDE1), EC 3.1.4.53, 3.1.4.17
   CAMP + H2O → AMP + H+  (cytosol)

76. ATP amine hydrolysis (spontaneous) (ATPHs), EC 3.5.4.17, 3.5.4.18
   ATP + H2O + H+ → ITP + Ammonium  (cytosol)
   Genes: PP_s0001

77. Adentylate kinase (ITP) (ADK4)
   AMP + ITP ⇌ ADP + IDP  (cytosol)
   Genes: adk [PP_1506]

Genes: amn, apaH, lysS, paaK, purN, purT, relA, spoT, gmk, purF, guaA, Nuh, ppx, PP_s0001, PP_4405, PP_0165, PP_3581, PP_1494, PP_0129, TpbB, guaD, PP_0747, xdhA, xdhB, purH, guaB, ndk, adk, surE, ushA, mazG, dgt, yegE, PP_1144, PP_3435, PP_0914, purM, purC, purL, nrdB, nrdA, trxA, trx, trxC, PP_5256, PP_0591, purD, cyaA, nudF, nudE, apt, purB, purA, purK, purE